One subsystem of iCstr1054FB23 (BioModels MODEL2304270001), a genome-scale metabolic model of Corynebacterium striatum: 6 reactions and 7 genes.

- Chorismate ⇌ Isochorismate in the default. Isochorismate synthase (EC 5.4.4.2), encoded by I6I11_01875.
- 2-Oxoglutarate + H+ + Isochorismate → 2-succinyl-5-enolpyruvyl-6-hydroxy-3-cyclohexene-1-carboxylate + CO2 in the default. 2-succinyl-5-enolpyruvyl-6-hydroxy-3-cyclohexene-1-carboxylate synthase (EC 2.2.1.9), encoded by I6I11_11140.
- 2-succinyl-5-enolpyruvyl-6-hydroxy-3-cyclohexene-1-carboxylate → 2-Succinyl-6-hydroxy-2,4-cyclohexadiene-1-carboxylate + Pyruvate in the default. 2-succinyl-6-hydroxy-2,4-cyclohexadiene 1-carboxylate synthase (EC 4.2.99.20), encoded by I6I11_11140.
- 2-Succinyl-6-hydroxy-2,4-cyclohexadiene-1-carboxylate → H2O + O-Succinylbenzoate in the default. O-succinylbenzoate-CoA synthase (EC 4.2.1.113), no gene assigned.
- ATP + CoA + O-Succinylbenzoate → AMP + Diphosphate + O-Succinylbenzoyl-CoA in the default. O-succinylbenzoate-CoA ligase (EC 6.2.1.26), encoded by I6I11_11080 and I6I11_11125.
- 2-Oxoglutarate + L-Tyrosine ⇌ 3-(4-Hydroxyphenyl)pyruvate + L-Glutamate in the default. Tyrosine transaminase (EC 2.6.1.1, 2.6.1.5, 2.6.1.57, 2.6.1.9), encoded by I6I11_07460 or I6I11_12095 or I6I11_12780.

Subsystem: Ubiquinone and other terpenoid-quinone biosynthesis